1,7-Dimethylxanthine <=> 5-Acetylamino-6-formylamino-3-methyluracil
KEGG reaction R07940

Equation
1,7-Dimethylxanthine <=> 5-Acetylamino-6-formylamino-3-methyluracil

Compounds
  1,7-Dimethylxanthine (C13747, C7H8N4O2)
  5-Acetylamino-6-formylamino-3-methyluracil (C16365, C8H10N4O4)

Substrate-product pairs
  1,7-Dimethylxanthine / 5-Acetylamino-6-formylamino-3-methyluracil (RC02961)

Pathways
  Caffeine metabolism (map00232)
  Metabolic pathways (map01100)
  Biosynthesis of secondary metabolites (map01110)

Enzymes
  arylamine N-acetyltransferase (EC 2.3.1.5)

Orthologs
  arylamine N-acetyltransferase (nat, K00622): human NAT2, NAT1

Comment
  N-acetyltransferase 2
